A KEGG ortholog group

Pathways:
  Neutrophil extracellular trap formation (map04613)
  Thyroid hormone signaling pathway (map04919)
  Alcoholism (map05034)
  Viral carcinogenesis (map05203)

Functional classification:
  KEGG Orthology (KO) > Brite Hierarchies > Protein families: genetic information processing > Chromosome and associated proteins
  Enzymes > 3. Hydrolases > 3.5  Acting on carbon-nitrogen bonds, other than peptide bonds > 3.5.1  In linear amides > 3.5.1.98  histone deacetylase
  Chromosome and associated proteins > Eukaryotic type > Histone modification proteins > HDACs (histone deacetylases) > Class I HDACs
  Chromosome and associated proteins > Eukaryotic type > Histone modification proteins > HDAC complexes > SMART complex

Name of this ortholog: histone deacetylase 3
KEGG ortholog K11404
Symbol: HDAC3
EC: 3.5.1.98

Genes in model organisms:
  Homo sapiens (human): HDAC3
  Mus musculus (house mouse): Hdac3
  Drosophila melanogaster (fruit fly): HDAC3
  Rattus norvegicus (rat): Hdac3
  Danio rerio (zebrafish): hdac3

Cross-references:
  GO: 0004407

References:
  Pillai VB et al. Acetylation of a conserved lysine residue in the ATP binding pocket of p38 augments its kinase activity during hypertrophy of cardiomyocytes. Mol Cell Biol 31:2349-63 (2011) doi:10.1128/MCB.01205-10
  Dangond F et al. Differential display cloning of a novel human histone deacetylase (HDAC3) cDNA from PHA-activated immune cells. Biochem Biophys Res Commun 242:648-52 (1998) PMID:9464271
